One subsystem of Zhuang2011 - Ecoli FBA with membrane economics (BioModels MODEL1105030000), a genome-scale metabolic model of Escherichia coli: 8 reactions and 8 genes.

reaction | equation | compartment | EC | gene rule | PMID
Aminoacetoneoxygen oxidoreductase deaminating flavin containing | Aminoacetone + H2O + O2 → Hydrogen-peroxide + Methylglyoxal + Ammonium | cytoplasm | 1.4.3.21, 1.4.3.4, 1.4.3.6 | - | -
aldose reductase methylglyoxal | H + Methylglyoxal + Nicotinamide-adenine-dinucleotide-phosphate--reduced → Acetol + Nicotinamide-adenine-dinucleotide-phosphate | cytoplasm | 1.1.1, 1.1.1.- | dkgA [b3012] or dkgB [b0207] or yeaE [b1781] or gpr [b3001] | -
glyoxalase III | H2O + Methylglyoxal → H + D-Lactate | cytoplasm | 4.2.1.130 | - | -
D LactaldehydeNAD 1 oxidoreductase | H + Methylglyoxal + Nicotinamide-adenine-dinucleotide--reduced → D-Lactaldehyde + Nicotinamide-adenine-dinucleotide | cytoplasm | 1.1.1.78, 1.1.1.79 | gldA [b3945] | -
lacaldehyde reductase R propane 1 2 diol forming | H + D-Lactaldehyde + Nicotinamide-adenine-dinucleotide--reduced ⇌ R-Propane-1-2-diol + Nicotinamide-adenine-dinucleotide | cytoplasm | 1.1.1.77 | - | -
lactoylglutathione lyase | Reduced-glutathione + Methylglyoxal → R-S-Lactoylglutathione | cytoplasm | 4.4.1.5 | gloA [b1651] | -
hydroxyacylglutathione hydrolase | H2O + R-S-Lactoylglutathione → Reduced-glutathione + H + D-Lactate | cytoplasm | 3.1.2.6 | gloB [b0212] | -
methylglyoxal synthase | Dihydroxyacetone-phosphate → Methylglyoxal + Phosphate | cytoplasm | 4.2.3.3 | mgsA [b0963] | -

Genes: dkgA, dkgB, yeaE, gpr, gloB, gldA, gloA, mgsA

Subsystem: Methylglyoxal Metabolism